A KEGG ortholog group

[Functional classification]
- KEGG Orthology (KO) > Not Included in Pathway or Brite > Unclassified: genetic information processing > Viral proteins

The ortholog described above: Drexlerviridae DNA primase
KEGG ortholog K27326
